Tetrahydrofolate interconversion in Vibrio vulnificus (strain YJ016)

Class: One-carbon metabolism

Member: Formate--tetrahydrofolate ligase, gene fhs (VVA0722), UniProt Q7MEE8, EC 6.3.4.3
  (6S)-5,6,7,8-tetrahydrofolate + formate + ATP = (6R)-10-formyltetrahydrofolate + ADP + phosphate [RHEA:20221]
  Evidence for the pathway: by sequence model
Member: Bifunctional protein FolD, gene folD (VV2391), UniProt Q7MIX2, EC 1.5.1.5, 3.5.4.9
  (6R)-5,10-methylene-5,6,7,8-tetrahydrofolate + NADP(+) = (6R)-5,10-methenyltetrahydrofolate + NADPH [RHEA:22812]
  (6R)-5,10-methenyltetrahydrofolate + H2O = (6R)-10-formyltetrahydrofolate + H(+) [RHEA:23700]
  Evidence for the pathway: by sequence model
Member: Serine hydroxymethyltransferase 1, gene glyA1 (VV0898), UniProt Q7MN19, EC 2.1.2.1
  (6R)-5,10-methylene-5,6,7,8-tetrahydrofolate + glycine + H2O = (6S)-5,6,7,8-tetrahydrofolate + L-serine [RHEA:15481]
  Cofactors: pyridoxal 5'-phosphate
  Location: Cytoplasm
  Evidence for the pathway: by sequence model
Member: Serine hydroxymethyltransferase 2, gene glyA2 (VVA0693), UniProt Q7MEH7, EC 2.1.2.1
  (6R)-5,10-methylene-5,6,7,8-tetrahydrofolate + glycine + H2O = (6S)-5,6,7,8-tetrahydrofolate + L-serine [RHEA:15481]
  Cofactors: pyridoxal 5'-phosphate
  Location: Cytoplasm
  Function: Catalyzes the reversible interconversion of serine and glycine with tetrahydrofolate (THF) serving as the one-carbon carrier. This reaction serves as the major source of one-carbon groups required for the biosynthesis of purines, thymidylate, methionine, and other important biomolecules. Also exhibits THF-independent aldolase activity toward beta-hydroxyamino acids, producing glycine and aldehydes, via a retro-aldol mechanism.
  Evidence for the pathway: by sequence model
